Reaction: CTP:N-acylneuraminate cytidylyltransferase
KEGG reaction R02599

Equation:
CTP + N-Acylneuraminate <=> Diphosphate + CMP-N-acylneuraminate

Compounds:
* Diphosphate (C00013, H4P2O7)
* CTP (C00063, C9H16N3O14P3)
* N-Acylneuraminate (C00591, C10H16NO9R)
* CMP-N-acylneuraminate (C01064, C19H28N4O16PR)

Substrate-product pairs:
* N-Acylneuraminate / CMP-N-acylneuraminate (RC00152)

Enzymes:
* N-acylneuraminate cytidylyltransferase (EC 2.7.7.43)

Comment:
* R= -CH3 or -CH2OH (see R01117 and R04215)

Cross-references:
* RHEA: 11347
